EIF5A hypusination in Sulfurisphaera tokodaii (strain DSM 16993 / JCM 10545 / NBRC 100140 / 7) (Sulfolobus tokodaii)

Class: Protein modification

Member: Probable deoxyhypusine synthase, gene dys (STK_12930), UniProt Q971T3, EC 2.5.1.46
  [eIF5A protein]-L-lysine + spermidine = [eIF5A protein]-deoxyhypusine + propane-1,3-diamine [RHEA:33299]
  Cofactors: NAD(+)
